# KIF1A
Type: protein
Organism: Homo sapiens
Identifier: Q12756
Protein name: Kinesin-like protein KIF1A

Targets:
1. KIF1A up-regulates Dense-core_vesicle_exocytosis (phenotype) (indirect). PMID 30021165
2. KIF1A up-regulates Plus-end directed sliding movement (phenotype) (indirect). PMID 19773780